A KEGG module

Reaction steps
Step 1: Chorismate => 2-Amino-2-deoxyisochorismate. 2-Amino-2-deoxyisochorismate + L-Glutamate <=> Chorismate + L-Glutamine (R08956, EC 2.6.1.86); catalysed by 2-amino-4-deoxychorismate synthase (sgcD, K20159), 2-amino-4-deoxychorismate synthase, glutamine amidotransferase component (sgcD1, K21175).
Step 2: 2-Amino-2-deoxyisochorismate => 3-(1-Carboxyvinyloxy)anthranilate. 2-Amino-2-deoxyisochorismate + FMN <=> 3-(1-Carboxyvinyloxy)anthranilate + Reduced FMN (R09559, EC 1.3.8.16); catalysed by 2-amino-4-deoxychorismate dehydrogenase (sgcG, K20156).
Step 3: 3-(1-Carboxyvinyloxy)anthranilate => 3,4-Dihydro-2-methylene-3-oxo-2H-1,4-benzoxazine-5-carboxylate. 3-(1-Carboxyvinyloxy)anthranilate <=> 3,4-Dihydro-2-methylene-3-oxo-2H-1,4-benzoxazine-5-carboxylate (R11362); catalysed by benzoxazolinate moiety biosynthesis protein SgcD5 (sgcD5, K21176).
Step 4: 3,4-Dihydro-2-methylene-3-oxo-2H-1,4-benzoxazine-5-carboxylate => 3,4-Dihydro-7-hydroxy-2-methylene-3-oxo-2H-1,4-benzoxazine-5-carboxylate. 3,4-Dihydro-2-methylene-3-oxo-2H-1,4-benzoxazine-5-carboxylate <=> 3,4-Dihydro-7-hydroxy-2-methylene-3-oxo-2H-1,4-benzoxazine-5-carboxylate (R11363, EC 1.14.-.-); catalysed by cytochrome P450 hydroxylase (sgcD3, K21177).
Step 5: 3,4-Dihydro-7-hydroxy-2-methylene-3-oxo-2H-1,4-benzoxazine-5-carboxylate => 3,4-Dihydro-7-methoxy-2-methylene-3-oxo-2H-1,4-benzoxazine-5-carboxylic acid. 3,4-Dihydro-7-hydroxy-2-methylene-3-oxo-2H-1,4-benzoxazine-5-carboxylate <=> 3,4-Dihydro-7-methoxy-2-methylene-3-oxo-2H-1,4-benzoxazine-5-carboxylic acid (R11364, EC 2.1.1.-); catalysed by O-methyltransferase (sgcD4, K21178).
Step 6: 3,4-Dihydro-7-methoxy-2-methylene-3-oxo-2H-1,4-benzoxazine-5-carboxylic acid => 3,4-Dihydro-7-methoxy-2-methylene-3-oxo-2H-1,4-benzoxazine-5-carbonyl-CoA. 3,4-Dihydro-7-methoxy-2-methylene-3-oxo-2H-1,4-benzoxazine-5-carboxylic acid <=> 3,4-Dihydro-7-methoxy-2-methylene-3-oxo-2H-1,4-benzoxazine-5-carbonyl-CoA (R11365); catalysed by CoA-ligase (sgcH, K21179).

Required orthologs, block by block
Step 1: complex of 2-amino-4-deoxychorismate synthase (sgcD, K20159) + 2-amino-4-deoxychorismate synthase, glutamine amidotransferase component (sgcD1, K21175)
Step 2: 2-amino-4-deoxychorismate dehydrogenase (sgcG, K20156)
Step 3: benzoxazolinate moiety biosynthesis protein SgcD5 (sgcD5, K21176)
Step 4: cytochrome P450 hydroxylase (sgcD3, K21177)
Step 5: O-methyltransferase (sgcD4, K21178)
Step 6: CoA-ligase (sgcH, K21179)

Logical definition
K20159+K21175 K20156 K21176 K21177 K21178 K21179

Organisms with the complete set
- 2 genomes: Bacteria 2
- Including Streptomyces globisporus, Streptomyces tirandamycinicus

This module is C-1027 benzoxazolinate moiety biosynthesis, chorismate => benzoxazolinyl-CoA.
KEGG module M00826
Class: Pathway modules > Biosynthesis of terpenoids and polyketides > Enediyne biosynthesis

Pathways
- Biosynthesis of enediyne antibiotics (map01059)
- Metabolic pathways (map01100)
- Biosynthesis of secondary metabolites (map01110)
